6,9,12,15,18-heneicosapentaenoic acid
Salmo salar, Comparative Toxicogenomics Database, MeSH C108158

Effects on cell and tissue processes:
- [Glyphosate results in decreased regulation of cellular metabolic process] which results in increased abundance of 6,9,12,15,18-heneicosapentaenoic acid, in Hepatocytes (PMID 35429611)
